C22968
KEGG compound C22968
Also called: GPI-anchor biosynthesis intermediate 6

## Properties
* Formula: C73H136N4O47P4(R1)(R2)

## Reactions
* C22967 + Cerotoyl-CoA <=> C22968 + CoA (R13397)

## Pathways
* Glycosylphosphatidylinositol (GPI)-anchor biosynthesis (map00563)
* Metabolic pathways (map01100)

## Comment
* Generic compound in reaction hierarchy
* R1 = fatty acyl
* R2 = protein
* Same as: G13353

## Cross-references
* PubChem: 503268971
